# minimal PKS chain-length factor (CLF/KS beta)  (Act minimal PKS chain-length factor (CLF/KS beta), DES30_1011422, UniProt A0A222VLU5)

Organism: Bacteria

## Reactions catalysed
	 3,5,7,9,11,13,15-Heptaoxo-hexadecanoyl-[acp] <=> 7,9,12-Octaketide intermediate 1 + 7,9,12-Octaketide intermediate 2 + 7,9,12-Octaketide intermediate 3
8 Malonyl-CoA + Acyl-carrier protein <=> 3,5,7,9,11,13,15-Heptaoxo-hexadecanoyl-[acp]  + 8 Carbon dioxide + 8 Coenzyme A
18-Carbamoyl-3,5,7,9,11,13,15,17-octaoxooctadecanoyl-[acp]  + NADPH + Hydrogen Ion <=> C-9 Reduced nonaketamide + NADP
8 Malonyl-CoA + Acyl-carrier protein <=> 3,5,7,9,11,13,15,17,19-Nonaoxo-eicosanoyl-[acp]  + 10 Carbon dioxide + 10 Coenzyme A

## Transport
8 Malonyl-CoA [Cytoplasm] => 	 3,5,7,9,11,13,15-Heptaoxo-hexadecanoyl-[acp] [Cytoplasm]; enzyme in Cytoplasm